# Formaldehyde assimilation, serine pathway
KEGG module M00346
Class: Pathway modules > Energy metabolism > Methane metabolism

[Reaction steps]
(1) Glycine => L-Serine. 5,10-Methylenetetrahydrofolate + Glycine + H2O <=> Tetrahydrofolate + L-Serine (R00945, EC 2.1.2.1); catalysed by glycine hydroxymethyltransferase (glyA, SHMT, K00600). Genes: human SHMT1, SHMT2; budding yeast SHM1, SHM2; Arabidopsis SHM6, SHM7, EDA36, SHM4, SHM3, SHM1, SHM2; E. coli glyA.
(2) L-Serine => Hydroxypyruvate. L-Serine + Glyoxylate <=> Hydroxypyruvate + Glycine (R00588, EC 2.6.1.45); catalysed by alanine-glyoxylate transaminase / serine-glyoxylate transaminase / serine-pyruvate transaminase (AGXT, K00830). Genes: human AGXT; budding yeast AGX1; Arabidopsis AGT.
(3) Hydroxypyruvate => D-Glycerate. D-Glycerate + NAD+ <=> Hydroxypyruvate + NADH + H+ (R01388, EC 1.1.1.26, 1.1.1.29, 1.1.1.81); catalysed by glycerate dehydrogenase (hprA, K00018).
(4) D-Glycerate => 2-Phospho-D-glycerate. D-Glycerate + ATP <=> 2-Phospho-D-glycerate + ADP (R08572, EC 2.7.1.165); catalysed by glycerate 2-kinase (gck, gckA, K11529). Genes: human GLYCTK.
(5) 2-Phospho-D-glycerate => Phosphoenolpyruvate. 2-Phospho-D-glycerate <=> Phosphoenolpyruvate + H2O (R00658, EC 4.2.1.11); catalysed by enolase 1/2/3 (ENO1_2_3, eno, K01689). Genes: human ENO1, ENO2, ENO3; budding yeast ENO1, ENO2, ERR3, ERR1, ERR2; Arabidopsis ENO1, ENOC, LOS2; E. coli eno.
(6) Phosphoenolpyruvate => Oxaloacetate. Orthophosphate + Oxaloacetate <=> H2O + Phosphoenolpyruvate + CO2 (R00345, EC 4.1.1.31); catalysed by phosphoenolpyruvate carboxylase (ppc, K01595). Genes: Arabidopsis PPC1, PPC4, PPC2, PPC3; E. coli ppc.
(7) Oxaloacetate => (S)-Malate. (S)-Malate + NAD+ <=> Oxaloacetate + NADH + H+ (R00342, EC 1.1.1.299, 1.1.1.37); catalysed by malate dehydrogenase (mdh, K00024). Genes: E. coli mdh.
(8) (S)-Malate => L-Malyl-CoA. ATP + (S)-Malate + CoA <=> ADP + Orthophosphate + L-Malyl-CoA (R01256, EC 6.2.1.9); catalysed by malate-CoA ligase subunit alpha (mtkB, K08692), malate-CoA ligase subunit beta (mtkA, K14067).
(9) L-Malyl-CoA => Glyoxylate. L-Malyl-CoA <=> Acetyl-CoA + Glyoxylate (R00473, EC 4.1.3.24); catalysed by malyl-CoA/(S)-citramalyl-CoA lyase (mcl, K08691).
(10) Glyoxylate => Glycine. L-Serine + Glyoxylate <=> Hydroxypyruvate + Glycine (R00588, EC 2.6.1.45); catalysed by alanine-glyoxylate transaminase / serine-glyoxylate transaminase / serine-pyruvate transaminase (AGXT, K00830). Genes: human AGXT; budding yeast AGX1; Arabidopsis AGT.

[Required orthologs, block by block]
(1) glycine hydroxymethyltransferase (glyA, SHMT, K00600)
(2) alanine-glyoxylate transaminase / serine-glyoxylate transaminase / serine-pyruvate transaminase (AGXT, K00830)
(3) glycerate dehydrogenase (hprA, K00018)
(4) glycerate 2-kinase (gck, gckA, K11529)
(5) enolase 1/2/3 (ENO1_2_3, eno, K01689)
(6) phosphoenolpyruvate carboxylase (ppc, K01595)
(7) malate dehydrogenase (mdh, K00024)
(8) complex of malate-CoA ligase subunit alpha (mtkB, K08692) + malate-CoA ligase subunit beta (mtkA, K14067)
(9) malyl-CoA/(S)-citramalyl-CoA lyase (mcl, K08691)

[Logical definition]
K00600 K00830 K00018 K11529 K01689 K01595 K00024 K08692+K14067 K08691

[Organisms with the complete set]
* 68 genomes: Bacteria 68
* Including Methylibium petroleiphilum, Methylibium sp. Pch-M, Nitrosomonas europaea, Nitrosomonas eutropha, Nitrosomonas sp. AL212, Nitrosomonas sp. Is79A3

[Pathways]
* Methane metabolism (map00680)
* Metabolic pathways (map01100)
* Microbial metabolism in diverse environments (map01120)
* Carbon metabolism (map01200)

[References]
* Yurimoto H et al. Assimilation, dissimilation, and detoxification of formaldehyde, a central metabolic intermediate of methylotrophic metabolism. Chem Rec 5:367-75 (2005) doi:10.1002/tcr.20056
* Van Dien SJ and Lidstrom ME. Stoichiometric model for evaluating the metabolic capabilities of the facultative methylotroph Methylobacterium extorquens AM1, with application to reconstruction of C(3) and C(4) metabolism. Biotechnol Bioeng 78:296-312 (2002) doi:10.1002/bit.10200
